Secondary metabolite biosynthesis in Serpula lacrymans var. lacrymans (strain S7.9) (Dry rot fungus)

Class: Secondary metabolite biosynthesis

Member: L-tyrosine:2-oxoglutarate aminotransferase amt1, gene amt1, UniProt F8P1W6, EC 2.6.1.5
  L-tyrosine + 2-oxoglutarate = 3-(4-hydroxyphenyl)pyruvate + L-glutamate [RHEA:15093]
  Cofactors: pyridoxal 5'-phosphate
  Function: An L-tyrosine:2-oxoglutarate aminotransferase (probably amt1) and atromentin synthetase nps3 catalyze consecutive steps to turn over L-tyrosine into atromentin, which represents the generic precursor molecule for the entire terphenylquinone and pulvinic acid family of pigments, which are widely distributed secondary metabolites in homobasidiomycetes (Probable). The first step catalyzed by amt1 converts L-tyrosine into 4-hydroxyphenylpyruvate (4-HPP). Adenylation of two 4-HPP monomers by the nps3 adenylation (A) domain, covalent tethering of the monomers as a thioester and oxoester onto the nps3 thiolation (T) and thioesterase (TE) domains, respectively, and symmetric C-C-bond formation between two monomers catalyzed by the nps3 TE domain leads to atromentin. Follow-up products of atromentin in S.lacrymans include atromentic acid, xerocomic acid, isoxerocomic acid and variegatic acid (By similarity).
  Evidence for the pathway: by similarity
Member: Atromentin synthetase nps3, gene nps3, UniProt F8P1W3, EC 6.4.1.10
  2 3-(4-hydroxyphenyl)pyruvate + 2 ATP => atromentin + 2 AMP + 2 diphosphate + H(+) [RHEA:63968] PMID:27699944
  Function: An L-tyrosine:2-oxoglutarate aminotransferase (probably amt1) and atromentin synthetase nps3 catalyze consecutive steps to turn over L-tyrosine into atromentin, which represents the generic precursor molecule for the entire terphenylquinone and pulvinic acid family of pigments, which are widely distributed secondary metabolites in homobasidiomycetes. The first step catalyzed by the aminotransferase converts L-tyrosine into 4-hydroxyphenylpyruvate (4-HPP). Adenylation of two 4-HPP monomers by the nps3 adenylation (A) domain, covalent tethering of the monomers as a thioester and oxoester onto the nps3 thiolation (T) and thioesterase (TE) domains, respectively, and symmetric C-C-bond formation between two monomers catalyzed by the nps3 TE domain leads to atromentin. Follow-up products of atromentin in S.lacrymans include atromentic acid, xerocomic acid, isoxerocomic acid and variegatic acid.
  Evidence for the pathway: curator inference (PMID:27699944)
